D-hexose (cpd39864) in ModelSEED biochemistry

Synonyms: D-hexopyranose; D-hexoses

ChEBI 4194

Consumed in:
- H+ + Phosphoramidate + D-hexose <=> NH3 + alpha-D-hexose 1-phosphate (rxn48656)
- Acyl phosphate + D-hexose <=> H+ + D-Hexose phosphate + a carboxylate (rxn48805)
- ATP + D-hexose <=> ADP + H+ + D-hexose 6-phosphate (rxn49502)